4-aminobutyrate degradation I (PWY-6535)

Organism: Pseudomonas aeruginosa PAO1
Source: PAMDB

Proteins:
4-aminobutyrate aminotransferase (gabT, PA0266); Succinate-semialdehyde dehydrogenase [NADP+] (gabD, PA0265)

Metabolites:
Water; NADH; NAD+; Hydrogen ion; gamma-Aminobutyric acid; succinate; alpha-Ketoglutarate; succinate semialdehyde; L-glutamate